A pathway curated in 22 organisms.

Sub-pathway: NH(3) and pyruvate from L-alanine
Step 1 of 1:
- Alanine dehydrogenase (EC 1.4.1.1), 13 proteins: L-alanine + NAD(+) + H2O = pyruvate + NH4(+) + NADH + H(+)
- Alanine dehydrogenase 1 (EC 1.4.1.1), 9 proteins: L-alanine + NAD(+) + H2O = pyruvate + NH4(+) + NADH + H(+)
- Alanine dehydrogenase 2 (EC 1.4.1.1), 9 proteins: L-alanine + NAD(+) + H2O = pyruvate + NH4(+) + NADH + H(+)

Pathway: L-alanine degradation via dehydrogenase pathway (amino-acid degradation).
